Reaction: H2O + trans-4-Carboxymethylenebut-2-en-4-olide <-> 2-Maleylacetate (SABIO-RK)
Pathways: Aminobenzoate degradation; Chlorocyclohexane and chlorobenzene degradation; Microbial metabolism in diverse environments
KEGG Reaction: R06838